Caption: Schematic representation of the plant (Arabidopsis thaliana) molybdenum cofactor (Moco) biosynthesis pathway. The catalyzing enzymes and reaction intermediates are given. In the first step of the pathway, GTP is converted into 3′,8-cH2GTP,, which is subsequently turned over into cyclic pyranopterin monophosphate (cPMP). cPMP is the substrate of the MPT-synthase complex (Cnx6 + Cnx7) catalyzing the formation of a hemisulfurated intermediate and finally molybdopterin (MPT). After each reaction cycle, the MPT synthase needs to be re-sulfurated, which is catalyzed by Cnx5 in Arabidopsis. MPT is a substrate of the molybdenum insertase (Mo-insertase) Cnx1. Here, the Cnx1-G domain catalyzes the formation of adenylated MPT (MPT-AMP,), which is used as the substrate for the E-domain catalyzed molybdate insertion, and results in the formation of physiologically active Moco. Both the reaction mechanism describing molybdate insertion into the MPT dithiol and the first coordination sphere geometry of Moco following this last step in cofactor biosynthesis are unknown.
Paper: Mechanism of molybdate insertion into pterin-based molybdenum cofactors. Corinna Probst, et al. Nat Chem. ;13(8):758-765. PMC8325642, F1
Pathway figure: Four steps of molybdenum cofactor biosynthesis
